# RNF25 (ring finger protein 25)

Organism: Homo sapiens
Source: UbiBrowser, known E3 ligase substrates

E3 family: RING

Substrates (2):
- NKD2 (NKD inhibitor of Wnt signaling pathway 2): PMID 18757723
- ETF1 (eukaryotic translation termination factor 1): ERF1_HUMAN: Ubiquitinated at Lys-279 via 'Lys-6'-linked polyubiquitin chains by RNF14 and RNF25 in response to ribosome collisions (ribosome stalling), leading to its degradation by the proteasome and rescue of stalled ribosomes.; PMID 36638793
